Reaction: (R)-3-hydroxy-cis-dodec-5-enoyl-[acyl-carrier protein] (MNXM5389) + CoA (MNXM727276) = (R)-Hydroxydodecanoyl-5-en-CoA (MNXM6020) + acyl carrier protein
Not balanced or not checked.

The same reaction in each source database:
- BiGG: Acyl carrier protein + (R)-Hydroxydodecanoyl-5-en-CoA = (R)-3-hydroxy-cis-dodec-5-enoyl-[acyl-carrier protein] + Coenzyme A

Names: 3 Hydroxyacyl ACPCoA Transacylase

Source identifiers: BiGG 3HAACOAT121
MetaNetX MNXR152607
